KDM2A: innate immunity interactions
Curated in InnateDB. Organism: Homo sapiens.

EED physically associates with KDM2A (physical association). anti bait coimmunoprecipitation, epithelial cell, prostate gland, PMID 24457600